# oligoglycosylglucosylceramide glycohydrolase
KEGG reaction R04118

Equation:
Oligoglycosylglucosylceramide + H2O <=> Oligoglycosylglucose + N-Acylsphingosine

Compounds:
H2O (C00001, H2O)
N-Acylsphingosine (C00195, C19H36NO3R)
Oligoglycosylglucose (C03018, OH(C6H10O5)n)
Oligoglycosylglucosylceramide (C03956)

Substrate-product pairs:
N-Acylsphingosine / Oligoglycosylglucosylceramide (RC00059)
Oligoglycosylglucose / Oligoglycosylglucosylceramide (RC00451)

Enzymes:
endoglycosylceramidase (EC 3.2.1.123)

Comment:
Same as: R06157

Cross-references:
RHEA: 22291
